# N(6)-(1,2-dicarboxylatoethyl)-AMP(4-)
Type: small molecule
Organism: Homo sapiens
Identifier: CHEBI:57567

Curated causal relations that act on it:
1. ADSS1 (Adenylosuccinate synthetase isozyme 1) up-regulates the quantity of N(6)-(1,2-dicarboxylatoethyl)-AMP(4-) (small molecule) by chemical modification.
  Evidence (PMID 10496970; Homo sapiens): Adenylosuccinate synthetase catalyzes the first committed step in the de novo biosynthesis of AMP, thermodynamically coupling the hydrolysis of GTP to the formation of adenylosuccinate from l-aspartate and IMP.
2. ADSS2 (Adenylosuccinate synthetase isozyme 2) up-regulates the quantity of N(6)-(1,2-dicarboxylatoethyl)-AMP(4-) (small molecule) by chemical modification.
  Evidence (PMID 10496970; Homo sapiens): Adenylosuccinate synthetase catalyzes the first committed step in the de novo biosynthesis of AMP, thermodynamically coupling the hydrolysis of GTP to the formation of adenylosuccinate from l-aspartate and IMP.
3. L-aspartate(1-) (small molecule) up-regulates the quantity of N(6)-(1,2-dicarboxylatoethyl)-AMP(4-) (small molecule) as its precursor.
  Evidence (PMID 10496970): Adenylosuccinate synthetase catalyzes the first committed step in the de novo biosynthesis of AMP, thermodynamically coupling the hydrolysis of GTP to the formation of adenylosuccinate from l-aspartate and IMP.
4. ADSL (Adenylosuccinate lyase) down-regulates the quantity of N(6)-(1,2-dicarboxylatoethyl)-AMP(4-) (small molecule) by chemical modification.
  Evidence (PMID 22812634; Homo sapiens): ADSL carries out two non-sequential steps of de novo AMP synthesis, the conversion of succinylaminoimidazolecarboxamide ribonucleotide (SAICAR) and succinyladenosine monophosphate (SAMP) into aminoimidazolecarboxamide ribotide (AICAR) and adenosine monophosphate (AMP), respectively, with the concomitant release of fumarate in each case